One subsystem of Published model iPP668, a genome-scale metabolic model of an organism that the file does not name: 3 reactions.
The model file names no subsystems; reactions are grouped by the subsystem or pathway that their identifiers have in BiGG, VMH, KEGG or MetaCyc, so a group may be only a fragment of its pathway.

1. Heme O synthase  mitochondrial, EC 2.5.1.-
   frdp + h2o + pheme => hemeO + ppi  (mitochondria)

2. Heme O monooxygenase  mitochondrial
   hemeO + nadh + o2 => h2o + hemeA + nad  (mitochondria)

3. Sirohydrochlorin dehydrogenase
   dscl + nadp => h + nadph + scl  (cytoplasm)

Subsystem: Porphyrin and chlorophyll metabolism